Relations of Homo sapiens GGCT in Comparative Toxicogenomics Database, through Pathway Commons
This database curates links between chemicals and genes. Its gene-to-gene pairs are inferred by rule, often only because both genes are linked to the same chemical, so the cited papers may not show a direct effect.

GGCT has its state changed by AQP7 [PMID 11972053, 32406909]; AQP9 [PMID 11972053, 19341753, 32406909]; AS3MT [PMID 28537708, 32406909]; CTSL [PMID 23968587, 32406909]; CYP2A6 [PMID 23825647]; GSTO1 [PMID 16930657, 32406909]; PNP [PMID 12928150, 19248796, 32406909]; SLCO1B1 [PMID 16479312, 32406909].
GGCT is affected by 17beta-hydroxy-17-methylestra-4,9,11-trien-3-one [PMID 17152098]; 4,4'-sulfonyldiphenol [PMID 34186270]; Arsenic [PMID 32525701]; Bisphenol B [PMID 34186270]; Copper [PMID 20971185]; Cuprizon [PMID 34122009]; Enterolactone [PMID 19167446]; N(alpha)-methyl-L-tryptophan [PMID 31054353]; Nicotine [PMID 23825647]; all-trans-retinoic acid [PMID 33167477]; arsenite(3-) [PMID 32406909]; benzatropine [PMID 34122009]; benzo[a]pyrene [PMID 27901495]; bisphenol A [PMID 29275510, 30816183, 32528016, 34186270, 34947998, 37664457]; bisphenol F [PMID 34186270]; cisplatin [PMID 27392435]; coumestrol [PMID 19167446]; cyclosporin A [PMID 25562108]; dicrotophos [PMID 28302478]; ethyl methanesulfonate [PMID 23649840]; gold molecular entity [PMID 34973136]; ivermectin [PMID 32959892]; methyl methanesulfonate [PMID 23649840]; paracetamol [PMID 26690555]; ribonucleotide.
GGCT is affected by sodium arsenite [PMID 37956786]; sunitinib [PMID 31533062]; temozolomide [PMID 31758290]; valproic acid [PMID 24383497, 25979313, 29154799].
GGCT is in a complex with G3BP1.